Automatic matches of the figure's words to Homo sapiens gene names (unchecked): TGFA, MYC, SET

Caption: Analysis overview. Transcriptomic, mutational, and clinical data for breast cancer (BC) patients were collected from The Cancer Genome Atlas (TCGA) database. The GSVA tool was used to assess the enrichment scores (ESs) of 10 oncogenic signaling pathways in each patient. Long non-coding RNAs (lncRNAs) were extracted based on the annotation information in GENECODE, and the correlation coefficients between the lncRNA levels and ESs of each prognostically relevant pathway were calculated. Only the top 5% of relevant lncRNAs were retained for each oncogenic signaling pathway and further combined with clinical data to screen for lncRNAs significantly associated with prognosis, resulting in the retention of 29 lncRNAs. The weighting coefficients for these lncRNAs were estimated using multivariate Cox regression to generate the OncoSig signature. Lastly, BC and pan-cancer cohorts were used to assess the potential biological characteristics of the signatures as well as their broader clinical value.
Paper: Oncogenic signaling pathway-related long non-coding RNAs for predicting prognosis and immunotherapy response in breast cancer. Huamei Li, et al. Front Immunol. 2022;13:891175. PMC9386474, F1
Pathway figure: Oncogenic signaling pathway-related long non-coding RNAs for predicting prognosis and immunotherapy response in breast cancer
